Oxyquinoline
Mus musculus, Comparative Toxicogenomics Database, MeSH D015125

Oxyquinoline results in increased expression of mRNA:
- Arid3a, Casp1, Gcnt2, Il15, Laptm5, Mapk10, Nkx6-2, Tcfl5, Trp63, Trpv2 (PMID 15612046)

Oxyquinoline results in decreased expression of mRNA:
- Fabp5, Lef1, Ppp1r1c, Rag1, Snu13 (PMID 15612046)

Interactions in context:
- [cupric acetate co-treated with Oxyquinoline] results in increased expression of EGR1 mRNA (PMID 10487485)
- [cupric acetate co-treated with Oxyquinoline] results in increased expression of FOS mRNA (PMID 10487485)
- [cupric acetate co-treated with Oxyquinoline] results in increased expression of JUN mRNA (PMID 10487485)

Effects on cell and tissue processes:
- [cupric acetate co-treated with Oxyquinoline] results in increased apoptotic DNA fragmentation, in Hybridomas (PMID 10487485)
- Acetylcysteine inhibits the reaction [[cupric acetate co-treated with Oxyquinoline] results in increased apoptotic process], in Hybridomas (PMID 10487485)
- [cupric acetate co-treated with Oxyquinoline] results in increased apoptotic process, in Hybridomas (PMID 10487485)
- [[cupric acetate co-treated with Oxyquinoline] results in increased apoptotic process] which results in increased expression of EGR1 mRNA, in Hybridomas (PMID 10487485)
- Oxyquinoline results in decreased locomotory behavior (PMID 28087785)
- Oxyquinoline results in decreased temperature homeostasis (PMID 28087785)
